Pathway figure: Current perspectives on the antidepressant-like effects of guanosine
Paper: Current perspectives on the antidepressant-like effects of guanosine. Luis E. B. Bettio, et al. Neural Regen Res. 2016 Sep;11(9):1411-1413. PMC5090837, F1
Text mining of the figure suggests these Homo sapiens genes: PIK3R5, PIK3R3, PIK3CA, PIK3R6, PIK3R4, PIK3CB, PIK3CG, PIK3CD, MTOR

Caption: Mechanisms implicated in the antidepressant-like effect of guanosine.The antidepressant-like properties of guanosine are associated with the activation of the phosphatidylinositol-3-kinase (PI3K) signaling pathway and its downstream target mammalian target of rapamycin (mTOR), as well as with its neuroprotective effects in the hippocampus, where this nucleoside reduces the occurrence of oxidative damage by stimulating the antioxidant response of neurons. In addition, the ability of this purine to stimulate glutamate uptake by neighboring astrocytes, may also contribute to its neuroprotective activity, particularly at hippocampal glutamatergic synapses. Furthermore, the antidepressant-like effects of guanosine are also correlated with the modulation of hippocampal structural plasticity (i.e., adult hippocampal neurogenesis). In particular, guanosine can induce morphological alterations in the ventral portion of the hippocampal dentate gyrus (a region thought to play a role in affective behaviors and mood regulation), promoting a significant increase in the number of immature neurons without altering stem cell proliferation.
